2,3-dimethoxy-6,6-dimethyl-5,6-dihydrobenzo(7,8)indolizino (2,3-b)quinoxaline
Rattus norvegicus, Comparative Toxicogenomics Database, MeSH C475470

Interactions in context:
- 2,3-dimethoxy-6,6-dimethyl-5,6-dihydrobenzo(7,8)indolizino (2,3-b)quinoxaline inhibits the reaction [IL5 protein binds to IL5RA protein] (PMID 15182727)
- 2,3-dimethoxy-6,6-dimethyl-5,6-dihydrobenzo(7,8)indolizino (2,3-b)quinoxaline binds to and results in decreased activity of IL5RA protein (PMID 15182727)
